CTP biosynthesis via de novo pathway in Rhodococcus jostii (strain RHA1)

Class: Pyrimidine metabolism

Sub-pathway: UDP from UMP (UMPK route)
Step 1 of 1: Uridylate kinase, gene pyrH (RHA1_ro06580), UniProt Q0S283, EC 2.7.4.22
  UMP + ATP = UDP + ADP [RHEA:24400]
  Regulation: Inhibited by UTP.
  Location: Cytoplasm
  Evidence for the pathway: by sequence model

Sub-pathway: CTP from UDP
Step 2 of 2: CTP synthase, gene pyrG (RHA1_ro00931), UniProt Q0SI74, EC 6.3.4.2
  UTP + L-glutamine + ATP + H2O = CTP + L-glutamate + ADP + phosphate + 2 H(+) [RHEA:26426]
  L-glutamine + H2O = L-glutamate + NH4(+) [RHEA:15889]
  UTP + NH4(+) + ATP = CTP + ADP + phosphate + 2 H(+) [RHEA:16597]
  Regulation: Allosterically activated by GTP, when glutamine is the substrate; GTP has no effect on the reaction when ammonia is the substrate. The allosteric effector GTP functions by stabilizing the protein conformation that binds the tetrahedral intermediate(s) formed during glutamine hydrolysis. Inhibited by the product CTP, via allosteric rather than competitive inhibition.
  Function: Catalyzes the ATP-dependent amination of UTP to CTP with either L-glutamine or ammonia as the source of nitrogen. Regulates intracellular CTP levels through interactions with the four ribonucleotide triphosphates.
  Evidence for the pathway: by sequence model
